Pathway: S-adenosyl-L-methionine biosynthesis
Organism: Gossypium hirsutum (Upland cotton) (Gossypium mexicanum)

Class: Amino-acid biosynthesis

Sub-pathway: S-adenosyl-L-methionine from L-methionine
Step 1 of 1: S-adenosylmethionine synthase, gene SAMS, UniProt A7L2Z6, EC 2.5.1.6
  L-methionine + ATP + H2O = S-adenosyl-L-methionine + phosphate + diphosphate [RHEA:21080]
  Cofactors: Mn(2+), Mg(2+), Co(2+), K(+)
  Location: Cytoplasm
  Evidence for the pathway: by similarity
